# Glycolate and Glyoxylate Degradation II (SMP0002035, PW002021)

Organism: Escherichia coli
Category: Metabolite Pathway / Metabolic

## Summary
Oxaloglycolate (2-Hydroxy-3-oxosuccinate) interacts with a tartrate dehydrogenase resulting in a L-tartrate. L-tartrate then interacts with tartrate dehydrogenase resulting in a Oxaloacetate. Oxaloacetate and acetyl-coa interact to result in a citrate which is processed by a aconitate hydratase resulting in a cis-Aconitate and further more into a isocitrate which will eventually be procressed into a glyoxylic acid. Glyoxylic acid can either be metabolized into L-malic acid by a reaction with acetyl-CoA and Water through a malate synthase G which also releases hydrogen ion and Coenzyme A. L-malic acid is then incorporated into the TCA cycle. Glyoxylic acid can also be metabolized by glyoxylate carboligase, releasing a carbon dioxide and tartronate semialdehyde. The latter compound is then reduced by an NADH driven tartronate semialdehyde reductase 2 resulting in glyceric acid. Glyceric acid is phosphorylated by a glycerate kinase 2 resulting in a 3-phosphoglyceric acid. This compound is then integrated into various other pathways: cysteine biosynthesis, serine biosynthesis and glycolysis and pyruvate dehydrogenase.

## Proteins
Malate synthase G (glcB, P37330); Aconitate hydratase 1 (acnA, P25516); Isocitrate lyase (aceA, P0A9G6); Glyoxylate carboligase (gcl, P0AEP7); Uncharacterized protein ybhJ (ybhJ, P75764); D-malate dehydrogenase [decarboxylating] (dmlA, P76251); L(+)-tartrate dehydratase subunit alpha (ttdA, P05847); L(+)-tartrate dehydratase subunit beta (ttdB, P0AC35); 2-hydroxy-3-oxopropionate reductase_ (glxR, P77161); Glycerate kinase 2 (garK, P23524); Citrate synthase monomer (gltA, P0ABH7); Aconitate hydratase 2 (acnB, P36683)

## Metabolites
2-Hydroxy-3-oxosuccinate; 3-Phosphoglyceric acid; Acetyl-CoA; Adenosine diphosphate; Adenosine triphosphate; Carbon dioxide; Citric acid; Coenzyme A; Glyceric acid; Glyoxylic acid; Hydrogen Ion; Isocitric acid; L-Malic acid; NAD; NADH; Oxalacetic acid; Succinic acid; Tartaric acid; Tartronate semialdehyde; Water; cis-Aconitic acid

## Reactions
1. Water + cis-Aconitic acid <=> Isocitric acid; catalyst: aconitate hydratase (acnA, acnB, ybhJ); EC 4.2.1.3
2. Isocitric acid <=> Succinic acid + Glyoxylic acid; catalyst: isocitrate lyase (aceA); EC 4.1.3.1
3. Transport: Glyoxylic acid [Periplasmic Space] => Glyoxylic acid [Cytosol]
4. Glyoxylic acid + Acetyl-CoA + Water => Coenzyme A + Hydrogen Ion + L-Malic acid; catalyst: Malate synthase G (glcB); EC 2.3.3.9; in Cytosol
5. Hydrogen Ion + 2 Glyoxylic acid => Tartronate semialdehyde + Carbon dioxide; catalyst: glyoxylate carboligase (gcl); EC 4.1.1.47; in Cytosol
6. Tartronate semialdehyde + Hydrogen Ion + NADH => NAD + Glyceric acid; catalyst: tartronate semialdehyde reductase 2 (glxR); EC 1.1.1.60; in Cytosol
7. Adenosine triphosphate + Glyceric acid => Adenosine diphosphate + Hydrogen Ion + 3-Phosphoglyceric acid; catalyst: Glycerate kinase 2 (garK); in Cytosol
8. Water + cis-Aconitic acid <=> Citric acid; catalyst: aconitate hydratase (acnA, acnB, ybhJ)
9. Tartaric acid => Water + Oxalacetic acid; catalyst: tartrate dehydratase (ttdA, ttdB); EC 4.2.1.32
10. Water + Oxalacetic acid + Acetyl-CoA => Coenzyme A + Citric acid + Hydrogen Ion; catalyst: citrate synthase (gltA)
11. NAD + Tartaric acid <=> NADH + Hydrogen Ion + 2-Hydroxy-3-oxosuccinate; catalyst: D-malate dehydrogenase [decarboxylating] (dmlA); EC 1.1.1.83

## Linked pathways
Serine Biosynthesis and Metabolism (SMP0000829) via 3-Phosphoglyceric acid; Glycolysis and Pyruvate Dehydrogenase (SMP0000807) via 3-Phosphoglyceric acid; TCA Cycle (SMP0000802) via L-Malic acid; Cysteine Biosynthesis (SMP0000821) via 3-Phosphoglyceric acid

## References
PMID 7925370, PMID 9278503, PMID 16738553, PMID 8440684, PMID 10601204, PMID 1705543, PMID 3290857, PMID 3049537, PMID 3050899, PMID 8202364, PMID 8905232, PMID 9421904, PMID 1541275, PMID 9097039